Organism: Clostridium botulinum (strain Loch Maree / Type A3)

Sub-pathway: acetyl-CoA from acetate
Step 1 of 2: Acetate kinase, gene ackA (CLK_1836), UniProt B1KWP9, EC 2.7.2.1
  acetate + ATP = acetyl phosphate + ADP [RHEA:11352]
  Cofactors: Mg(2+), Mn(2+)
  Location: Cytoplasm
  Evidence for the pathway: by sequence model

Pathway: acetyl-CoA biosynthesis (metabolic intermediate biosynthesis) in Clostridium botulinum (strain Loch Maree / Type A3).
